MRP20 (SGD:S000002813)
GO-CAM causal activity model. Organism: Saccharomyces cerevisiae S288C.

Annotated activities:
- MRP20 acts in mitochondrial translation [mutant phenotype: PMID 1544898]
- MRP20 has structural constituent of ribosome [direct assay: PMID 9151978]
Other statements:
- MRP20 (located in mitochondrion) [high throughput direct assay: PMID 24769239]
- MRP20 (part of mitochondrial large ribosomal subunit) [direct assay: PMID 9151978]